Organism: Sus scrofa
Source: miRTarBase
Content: experimentally tested microRNA to target interactions; genes are those of the organism named

Repressed targets with strong evidence (2):
- CXCL11 (C-X-C motif chemokine ligand 11): Luciferase reporter assay, qRT-PCR; PMID 31615128
- CXCR4 (C-X-C motif chemokine receptor 4): Luciferase reporter assay, qRT-PCR; PMID 31615128

microRNA: ssc-miR-9
